Causal activity model. Organism: Danio rerio.

1. activity of il6 [PMID 38139043]
   is causally upstream of or within positive regulation of reactive oxygen species biosynthetic process [PMID 38139043]

Gene products: il6

Model: Positive regulation of reactive oxygen species biosynthetic process enabled by il6 Drer